A compound

Properties
- Formula: C18H14N2O7S2. 2Na
- Exact mass: 480.0038
- Mol weight: 480.43

This compound is Ponceau SX.
KEGG compound C19510
Also called: C.I. 14700

Cross-references
- CAS: 4548-53-2
- PubChem: 124490182
- ChEBI: 82522
